Cubn, cubilin (intrinsic factor-cobalamin receptor) (Rattus norvegicus)

Lipid-related gene in the LIPID MAPS Proteome Database (LMP012754). Gene ID 80848. UniProt O70244.

Synonyms: IFCR; MGA1; GP280;
Map Location: 17q12.3
Summary: receptor for intrinsic factor (IF)-cobalamin; involved in vitamin B12 uptake (cyanocobalamin) [RGD, Feb 2006]
Function: Cotransporter which plays a role in lipoprotein, vitamin and iron metabolism, by facilitating their uptake. Binds to ALB, MB, Kappa and lambda-light chains, TF, hemoglobin, GC, SCGB1A1, APOA1, high density lipoprotein, and the GIF-cobalamin complex. The binding of all ligands requires calcium. Serves as important transporter in several absorptive epithelia, including intestine, renal proximal tubules and embryonic yolk sac. Interaction with LRP2 mediates its trafficking throughout vesicles and facilitates the uptake of specific ligands like GC, hemoglobin, ALB, TF and SCGB1A1. Interaction with AMN controls its trafficking to the plasma membrane and facilitates endocytosis of ligands. May play an important role in the development of the peri-implantation embryo through internalization of APOA1 and cholesterol. Binds to LGALS3 at the maternal-fetal interface. {ECO:0000269 PubMed:10811843, ECO:0000269 PubMed:11805171, ECO:0000269 PubMed:12724130, ECO:0000269 PubMed:15616221, ECO:0000269 PubMed:9153271, ECO:0000269 PubMed:9478979}.
Ptm: N-glycosylated
Ptm: The precursor is cleaved by a trans-Golgi proteinase furin. The result is a propeptide cleaved off (By similarity)
Similarity: Contains 27 CUB domains. {ECO:0000255 PROSITE- ProRule:PRU00059}.
Similarity: Contains 7 EGF-like domains. {ECO:0000255 PROSITE- ProRule:PRU00076}.
Subcellular Location: Endosome membrane ; Peripheral membrane protein . Lysosome membrane ; Peripheral membrane protein . Note=Colocalizes with AMN and LRP2 in the endocytotic apparatus of epithelial cells.
Subunit: Component of the cubam complex composed of CUBN and AMN (By similarity). The cubam complex can oligomerize and form cubam trimers. Interacts with LRP2 in a dual-receptor complex in a calcium-dependent manner. Found in a complex with PID1/PCLI1, LRP1 and CUBNI (By similarity). Interacts with LRP1 and PID1/PCLI1 (By similarity)
Tissue Specificity: Expressed to intestinal, renal and yalk sac apical membranes. In kidney, expressed in the proximal tubule
KEGG pathways: Vitamin digestion and absorption
GO function: calcium ion binding (IEA); cobalamin binding (IEA); cobalamin transporter activity (IMP); hemoglobin binding (IDA); identical protein binding (IPI); receptor activity (IDA)
GO process: cholesterol metabolic process (IEA); cobalamin transport (IMP); hemoglobin import (IMP); in utero embryonic development (IDA); protein homotrimerization (IDA); receptor-mediated endocytosis (IMP); response to nutrient (IMP); vitamin metabolic process (TAS)
GO component: brush border membrane (IDA); coated pit (IDA); coated vesicle (IDA); endocytic vesicle membrane (IDA); endosome (IEA); lysosomal lumen (IDA); membrane (IDA); protein complex (IDA)
Domains: CUB domain; Cubilin; EGF domain, merozoite surface protein 1-like; EGF-like calcium-binding domain; EGF-like calcium-binding, conserved site; EGF-like, conserved site; EGF-type aspartate/asparagine hydroxylation site; Epidermal growth factor-like domain